Pathway figure: HCV-Induced miR-21 Contributes to Evasion of Host Immune System by Targeting MyD88 and IRAK1
Paper: HCV-Induced miR-21 Contributes to Evasion of Host Immune System by Targeting MyD88 and IRAK1. Yanni Chen, et al. PLoS Pathog. 2013 Apr;9(4):e1003248. PMC3635988, F12
Possible Homo sapiens genes, matched automatically to the figure's text: MYD88, IRAK1, IRF7, IFNAR1, IFNAR2

Caption: During HCV infection, the virus is first recognized by TLRs and RIG-1, which in turn activates MyD88 and IRAK1 to initiate IFN-α synthesis, resulting in the activation of ISGs and the inhibition of HCV replication. In addition, miR-21 expression is activated during HCV infection through two signaling pathways: the PKCε/JNK/c-Jun pathway and the PKCα/ERK/c-Fos pathway. The HCV NS5A protein activates PKCε to enhance the expression of JNK and c-Jun, while the HCV NS3/4A complex stimulates PKCα to promote the production of ERK and c-Fos. The two subunits (c-Jun and c-Fos) of AP-1 join together to recognize the miR-21 promoter and activate the expression of miR-21, which represses the expression of MyD88 and IRAK1 via imperfect base pairing between miR-21 and the 3′UTR of MyD88 and IRAK1. The reduction in MyD88 and IRAK1 causes a reduction of type-I IFN production and ISG expression that might contribute to viral pathogenesis and virus propagation.
